# Cytochrome P450 2C18 (CYP2C18, UniProt P33260)

Organism: Homo sapiens
Cofactors: Heme
EC: 1.14.14.1

## Function
Cytochromes P450 are a group of heme-thiolate monooxygenases. In liver microsomes, this enzyme is involved in an NADPH-dependent electron transport pathway. It oxidizes a variety of structurally unrelated compounds, including steroids, fatty acids, and xenobiotics.